Reaction: 2 S-adenosyl-L-homocysteine + 2 dTDP + 4 H(+) + Coumermycin D = 2 S-adenosyl-L-methionine + Coumermic acid + 2 dTDP-4-O-demethyl-beta-L-noviose
Mass and charge balanced.
Compounds:
- S-adenosyl-L-homocysteine (MNXM1102167; chebi:57856), C14H20N6O5S, charge 0, SMILES NC1=NC=NC2=C1N=CN2[C@@H]1O[C@H](CSCC[C@H]([NH3+])C(=O)[O-])[C@@H](O)[C@H]1O
- dTDP (MNXM152; chebi:58369), C10H13N2O11P2, charge -3, SMILES CC1=CN([C@H]2C[C@H](O)[C@@H](COP(=O)([O-])OP(=O)([O-])[O-])O2)C(=O)NC1=O
- H(+) (MNXM1; mnx:PROTON), H, charge 1, SMILES [H+]
- Coumermycin D (MNXM7202; chebi:31434), C43H49N3O18, charge 0, SMILES CO[C@@H]1[C@@H](O)[C@@H](O)[C@H](OC2=CC=C3C(O)=C(NC(=O)C4=CNC(C(=O)NC5=C(O)C6=CC=C(O[C@@H]7OC(C)(C)[C@H](OC)[C@@H](O)[C@H]7O)C(C)=C6OC5=O)=C4C)C(=O)OC3=C2C)OC1(C)C
- S-adenosyl-L-methionine (MNXM1363767; chebi:59789), C15H23N6O5S, charge 1, SMILES C[S+](CC[C@H]([NH3+])C(=O)[O-])C[C@H]1O[C@@H](N2C=NC3=C2N=CN=C3N)[C@H](O)[C@@H]1O
- Coumermic acid (MNXM7201; chebi:31433), C27H21N3O10, charge 0, SMILES CC1=C(C(=O)NC2=C(O)C3=CC=C(O)C(C)=C3OC2=O)NC=C1C(=O)NC1=C(O)C2=CC=C(O)C(C)=C2OC1=O
- dTDP-4-O-demethyl-beta-L-noviose (MNXM731058; chebi:74153), C17H26N2O15P2, charge -2, SMILES CC1=CN([C@H]2C[C@H](O)[C@@H](COP(=O)([O-])OP(=O)([O-])O[C@H]3OC(C)(C)[C@H](O)[C@@H](O)[C@H]3O)O2)C(=O)NC1=O

The same reaction in each source database:
- KEGG: Coumermic acid + 2 dTDP-5-dimethyl-L-lyxose + 2 S-Adenosyl-L-methionine <=> Coumermycin D + 2 dTDP + 2 S-Adenosyl-L-homocysteine
- ModelSEED: 2 S-Adenosyl-L-methionine + Coumermic acid + 2 dTDP-5-dimethyl-L-lyxose = 2 S-Adenosyl-homocysteine + 2 H+ + 2 dTDP + Coumermycin D

Names: R06767

Source identifiers: KEGG R06767, ModelSEED rxn04584
MetaNetX MNXR149676
